d(CH2)5[Tyr(Me)2,Thr4,Tyr(3125I)-NH29]OVT
Type: peptide

Targets:
OT receptor [OXTR] (antagonist; pKd 9.7-10.0; human; PMID 7774575, 11337500, 8955347)
V1A receptor [AVPR1A] (antagonist; pKd 9.0; human; PMID 11337500)